Smc4: innate immunity interactions
Curated in InnateDB. Organism: Mus musculus.

- Stat4 interacts with Smc4 (transcriptional regulation; Smc4 dna). chromatin immunoprecipitation array, CD4-positive helper T cell, PMID 19710469